Defective SLC22A12 causes renal hypouricemia 1 (RHUC1)

Organism: Homo sapiens
Source: Reactome R-HSA-5619071

Urate is a naturally occurring product of purine metabolism and is a scavenger of biological oxidants. Uric acid readily precipitates out of aqueous solutions causing gout and kidney stones. Due to this ability, changes in urate levels are implicated in numerous disease processes. The human gene SLC22A12 encodes urate transporter 1 (URAT1), predominantly expressed in the kidney and is involved in the regulation of blood urate levels. This transport can be trans-stimulated by organic anions such as L-lactate (LACT). Defects in SLC22A12 result in idiopathic renal hypouricaemia 1 (RHUC1; MIM:220150), a disorder characterised by impaired urate reabsorption at the apical membrane of proximal renal tubule cells and high urinary urate excretion (Wakida et al. 2005, Esparza Martin & Garcia Nieto 2011).
Evidence (PubMed): 15634722, 21270912

Parent pathway: SLC transporter disorders

Steps:

Reaction 1: Defective SLC22A12 does not exchange extracellular urate for cytosolic LACT
Failed reaction: it does not take place, and no products form. Normal inputs: LACT [cytosol] + urate [extracellular region]
Defective catalyst: SLC22A12 mutants [plasma membrane], lacking its normal urate transmembrane transporter activity
Urate is a naturally occurring product of purine metabolism and is a scavenger of biological oxidants. Uric acid readily precipitates out of aqueous solutions causing gout and kidney stones. Due to this ability, changes in urate levels are implicated in numerous disease processes. The human gene SLC22A12 encodes urate transporter 1 (URAT1), predominantly expressed in the kidney and is involved in the regulation of blood urate levels. This transport can be trans-stimulated by organic anions such as L-lactate (LACT). Defects in SLC22A12 result in idiopathic renal hypouricaemia 1 (RHUC1; MIM:220150), a disorder characterised by impaired urate reabsorption at the apical membrane of proximal renal tubule cells and high urinary urate excretion. Mutations that can cause RHUC1 include W258*, E298D, L418R, R90H and G361V (Enomoto et al. 2002, Wakida et al. 2005, Ichida et al. 2008).
Where:
  LACT = (S)-lactate
  urate = 7,9-dihydro-1H-purine-2,6,8(3H)-trione
  SLC22A12 mutants = any of SLC22A12 E298D, SLC22A12 G361V, SLC22A12 L418R, SLC22A12 R90H, SLC22A12 W258*
Evidence (PubMed): 15634722, 12024214, 18492088

Members (1): SLC22A12